BCHE (Homo sapiens): relations recorded in PathBank
These relations were computed from reaction records, so a cited paper may support only one of the underlying steps.

BCHE catalyses a step that follows the step catalysed by AQP1; AQP2; AQP3; CYP21A2; CYP2U1; CYP4A11; CYP4F8.